Automatic matches of the figure's words to Homo sapiens gene names (unchecked): PTK2, BDNF, HIF1A, EPAS1, HIF3A, ARNT, ARNT2, BMAL1, NFKB1, TGFB1, TGFB2, TGFB3, CTAA1, LNPEP, SERPINB6, HACD1, CAP1, SORBS1, BRD4, CAP2, SMC3

Caption: Molecular and cellular processes involved in the LIPUS bioeffects. By Figdraw. Abbreviations: BDNF: brain-derived neurotrophic factor; CAP: cholinergic anti-inflammatory pathway; EVs: extracellular vesicles; FAK: focal adhesion kinase; HIF: hypoxia-inducible factor; NF-κB: nuclear factor-κB
Paper: LIPUS as a potential strategy for anti-inflammation and repair: A review of the mechanisms. Gaocheng Wang, et al. Int J Med Sci. 2026;23(3). PMC12965064, F1
Pathway figure: Molecular and cellular processes involved in the LIPUS bioeffects
